MNXR182170: caffeine:ubiquinone oxidoreductase

Reaction: ubiquinone-8 + caffeine + H2O = 1,3,7-Trimethyluric acid + ubiquinol-8
Mass and charge balanced.
Compounds:
- ubiquinone-8 (MNXM1368798; chebi:61683), C49H74O4, charge 0, SMILES COC1=C(OC)C(=O)C(C/C=C(\C)CC/C=C(\C)CC/C=C(\C)CC/C=C(\C)CC/C=C(\C)CC/C=C(\C)CC/C=C(\C)CCC=C(C)C)=C(C)C1=O
- caffeine (MNXM680; chebi:27732), C8H10N4O2, charge 0, SMILES CN1C=NC2=C1C(=O)N(C)C(=O)N2C
- H2O (WATER; mnx:WATER), H2O, charge 0, SMILES [H]O[H]
- 1,3,7-Trimethyluric acid (MNXM1368926; seedM:cpd15077), C8H10N4O3, charge 0, SMILES CN1C(=O)N(C)C(O)=C2C1=NC(=O)N2C
- ubiquinol-8 (MNXM191; chebi:61682), C49H76O4, charge 0, SMILES COC1=C(O)C(C)=C(C/C=C(\C)CC/C=C(\C)CC/C=C(\C)CC/C=C(\C)CC/C=C(\C)CC/C=C(\C)CC/C=C(\C)CCC=C(C)C)C(O)=C1OC
EC numbers: 1.17.5.2 (caffeine dehydrogenase)

The same reaction in each source database:
- ModelSEED rxn37082 (caffeine:ubiquinone oxidoreductase; RXN-11523.c.metaexp.CPD-9956_UBIQUINONE-8; caffeine dehydrogenase): H2O + Caffeine + Ubiquinone-8 = 1,3,7-Trimethyluric acid + Ubiquinol-8
